Regional signaling pathway analysis of the genes associated with heart diseases
Region‐resolved proteomics profiling of monkey heart. Hao‐Liang Hu, et al. J Cell Physiol. 2019 Aug;234(8):13720-13734. PMC7166496, F5

Regional signaling pathway analysis of the genes associated with heart diseases. (a) The genes related to heart diseases in cardiac vessels such as CS, SDHA, IDH1, and DLAT worked together to regulate TCA cycle pathway; (b) The disease‐related genes in valves, like ACAA1, ALDH9A1, and HADHB, performed their functions in amino acid and fatty acid degradation pathway; (c) The genes in chambers were mainly involved in multiple pathways including glycolysis and propanoate metabolism pathway. TCA: citrate cycle [Color figure can be viewed at wileyonlinelibrary.com]

Automatic matches of the figure's words to Homo sapiens gene names (unchecked): CS, GAPDH, ALDH9A1, DLAT, ALDOA, DLD, SDHA, ACSS1, IDH1, HADHA, HADHB
